Regulog: T-box(Cys) - Clostridiaceae
Species: Clostridiaceae
Database: RegPrecise 3
Biological process: Amino acid metabolism
Effector: Cys-tRNA
Regulator family: RF00230
Regulator type: RNA regulatory element
Genomes: Clostridium beijerincki NCIMB 8052 (2 genes); Clostridium perfringens ATCC 13124 (8 genes); Clostridium tetani E88 (1 genes); Clostridium acetobutylicum ATCC 824 (7 genes); Clostridium sp. OhILAs (2 genes); Clostridium phytofermentans ISDg (2 genes); Clostridium novyi NT (1 genes); Clostridium scindens ATCC 35704 (2 genes); Clostridium sp. SS2/1 (2 genes); Clostridium botulinum A str. ATCC 3502 (7 genes); Clostridium kluyveri DSM 555 (5 genes); Clostridium butyricum 5521 (2 genes); Clostridium nexile DSM 1787 (2 genes)

Regulated gene orthologs, most conserved first:
- cysE (Serine acetyltransferase (EC 2.3.1.30)): 13 of 13 genomes (Cbei_0578, CPF_1528, CTC00351, CAC0687, Clos_0468, null, NT01CX_1391, CLOSCI_01225, CLOSS21_00208, CBO0206, CKL_3412, CBY_4055, CLONEX_00247)
- cysK (Cysteine synthase (EC 2.5.1.47)): 5 of 13 genomes (Cbei_0577, CPF_1529, CBO0205, CKL_3413, CBY_4054)
- cysS (Cysteinyl-tRNA synthetase (EC 6.1.1.16)): 5 of 13 genomes (Clos_0469, null, CLOSCI_01226, CLOSS21_00209, CLONEX_00246)
- ubiG (SAM-dependent methlytransferase UbiG): 4 of 13 genomes (CPF_0168, CAC0929, CBO0727, CKL_1001)
- mccB (Cystathionine gamma-lyase (EC 4.4.1.1)): 4 of 13 genomes (CPF_0169, CAC0930, CBO0726, CKL_1002)
- mccA (Cystathionine beta-synthase (EC 4.2.1.22)): 4 of 13 genomes (CPF_0170, CAC0931, CBO0724, CKL_1003)
- luxS (S-ribosylhomocysteine lyase (EC 4.4.1.21)): 2 of 13 genomes (CPF_0171, CBO0725)
- cysP1 (Cystine uptake protein CysP): 2 of 13 genomes (CPF_1223, CBO0235)
- cysP2 (Cystine uptake protein CysP): 1 of 13 genomes (CPF_1191)
- tcyA (L-Cystine ABC transporter, periplasmic cystine-binding protein TcyA): 1 of 13 genomes (CAC3325)
- tcyB (L-Cystine ABC transporter, permease protein TcyB): 1 of 13 genomes (CAC3326)
- tcyC (L-Cystine ABC transporter, ATP-binding protein TcyC): 1 of 13 genomes (CAC3327)
